Text mining of the figure suggests these Homo sapiens genes: PTK7, FZD1, FZD7, FZD2, MT-ND3, MT-ND1, MT-ND2
Text mining of the figure suggests these Mus musculus genes: Ptk7, Fzd1, Fzd7, Fzd2, Dvl2, mt-Nd3, mt-Nd1, mt-Nd2

Caption: (A) A candidate molecular pathway of action in which wntP-2 signals through ptk7 and fzd1/2/7 and Dvl-2 to suppress trunk identity within the anterior tail region. The FGFRL ndl-3 acts with the same sign as these components to suppress trunk regionalization and could act in a parallel pathway or modify the activity of the pathway through an unknown mechanism. wntP-2 and ptk7 can inhibit ndl-3 expression in the posterior of regenerating tail fragments and intact animals and ndl-3 promotes wntP-2 expression in regenerating tail fragments, suggesting the potential for feedback regulation within this pathway (not shown). β-catenin-1 signaling is required upstream for expression of ptk7, wntP-2 and ndl-3 (not shown). (B) Model relating expression of pathway components to patterning functions. The highest region of expression co-expression of wntP-2 and ptk7 occurs in the anterior tail and trunk at a location where these genes prevent trunk fates in animals undergoing tissue homeostatic maintenance and in regenerating trunk fragments that form new tail tissues. By contrast, regenerating head fragments lack abundant co-expression of wntP-2 and ptk7, which we suggest is important for enabling the normal formation of trunk regional identity and regeneration of associated structures. Regenerating tail fragments would initially possess high levels of wntP-2 and ptk7 predicted to suppress trunk identity, but undergo a regeneration expression regulatory program that reduces wntP-2 mRNA in this region, enabling trunk regeneration at a position that we suggest could be defined by a particular A-P location of ptk7 and wntP-2 activity present at an appropriate time in regeneration. According to this model, wntP-2/ptk7 signaling provides information about the presence/absence of the trunk region used to control regeneration outcomes.DOI: http://dx.doi.org/10.7554/eLife.12850.023
Paper: Wnt, Ptk7, and FGFRL expression gradients control trunk positional identity in planarian regeneration. Rachel Lander, et al. eLife. 2016;5:e12850. PMC4865369, F7
Pathway figure: Model for wntP-2, ptk7 and ndl-3 in control of patterning
